Rv0023 regulon
Mycobacterium tuberculosis H37Rv, Abasy Atlas

Regulator gene: transcriptional regulator

Activated targets (31):
- Rv2034, ArsR family HTH-type transcriptional repressor: weak evidence
- mce3R, transcriptional repressor Mce3R: weak evidence
- ctpJ, cation transporter ATPase J: weak evidence
- Rv0268c, hypothetical protein: weak evidence
- mftR, mycofactocin biosynthesis transcriptional regulator MftR: weak evidence
- Rv2254c, integral membrane protein: weak evidence
- kshA, 3-ketosteroid-9-alpha-hydroxylase oxygenase subunit: weak evidence
- Rv2991, hypothetical protein: weak evidence
- fadE5, acyl-CoA dehydrogenase FadE5: weak evidence
- Rv0057, hypothetical protein: weak evidence
- Rv1986, amino-acid transporter: weak evidence
- Rv1056, hypothetical protein: weak evidence
- Rv1954c, hypothetical protein: weak evidence
- prpD, methylcitrate dehydratase PrpD: weak evidence
- Rv1995, hypothetical protein: weak evidence
- nmtR, HTH-type transcriptional regulator NmtR: weak evidence
- Rv2640c, ArsR family transcriptional regulator: weak evidence
- fba, fructose-bisphosphate aldolase: weak evidence
- cmtR, HTH-type transcriptional regulator CmtR: weak evidence
- Rv0245, oxidoreductase: weak evidence
- Rv3269, hypothetical protein: weak evidence
- Rv1875, hypothetical protein: weak evidence
- lipX, lipase LipX: weak evidence
- dnaN, DNA polymerase III subunit beta: weak evidence
- Rv3440c, hypothetical protein: weak evidence
- PE22, PE family protein PE22: weak evidence
- alkB, transmembrane alkane 1-monooxygenase AlkB: weak evidence
- Rv1805c, hypothetical protein: weak evidence
- lat, L-lysine-epsilon aminotransferase: weak evidence
- sigE, ECF RNA polymerase sigma factor SigE: weak evidence
- Rv1052, hypothetical protein: weak evidence

Repressed targets (46):
- Rv2323c, hypothetical protein: weak evidence
- mce4A, Mce family protein Mce4A: weak evidence
- drrA, daunorubicin ABC transporter ATP-binding protein DrrA: weak evidence
- hddA, D-alpha-D-heptose-7-phosphate kinase HddA: weak evidence
- PPE7, PPE family protein PPE7: weak evidence
- Rv2474c, hypothetical protein: weak evidence
- Rv1339, hypothetical protein: weak evidence
- Rv3631, transferase: weak evidence
- chp2, hypothetical protein: weak evidence
- Rv1534, transcriptional regulator: weak evidence
- nuoF, NADH-quinone oxidoreductase subunit F: weak evidence
- nuoG, NADH-quinone oxidoreductase subunit G: weak evidence
- lipP, esterase/lipase LipP: weak evidence
- Rv2452c, hypothetical protein: weak evidence
- Rv0412c, membrane protein: weak evidence
- espI, ESX-1 secretion-associated protein EspI: weak evidence
- Rv1230c, membrane protein: weak evidence
- lipL, esterase LipL: weak evidence
- mce1F, Mce family protein Mce1F: weak evidence
- Rv2990c, hypothetical protein: weak evidence
- Rv2723, integral membrane protein: weak evidence
- Rv2722, hypothetical protein: weak evidence
- rpoC, DNA-directed RNA polymerase subunit beta': weak evidence
- fadD30, long-chain-fatty-acid--AMP ligase FadD30: weak evidence
- mazF1, toxin MazF1: weak evidence
- Rv2000, hypothetical protein: weak evidence
- lprK, Mce family lipoprotein LprK: weak evidence
- vapB6, antitoxin VapB6: weak evidence
- fadD22, p-hydroxybenzoyl--AMP ligase: weak evidence
- yrbE4B, integral membrane protein: weak evidence
- Rv1503c, pseudo: weak evidence
- Rv1638A, hypothetical protein: weak evidence
- Rv0961, integral membrane protein: weak evidence
- Rv0424c, hypothetical protein: weak evidence
- pca, pyruvate carboxylase: weak evidence
- PPE35, PPE family protein PPE35: weak evidence
- yrbE1A, membrane protein: weak evidence
- fadE19, acyl-CoA dehydrogenase FadE19: weak evidence
- secE2, protein translocase subunit SecE: weak evidence
- glgB, 1,4-alpha-glucan branching protein: weak evidence
- lppW, alanine-rich lipoprotein LppW: weak evidence
- Rv3216, pseudo: weak evidence
- Rv2779c, Lrp/AsnC family transcriptional regulator: weak evidence
- gyrA, DNA gyrase subunit A: weak evidence
- eccA1, ESX-1 secretion system protein EccA1: weak evidence
- pimE, polyprenol-phosphate-mannose-dependent alpha-(1-2)-phosphatidylinositol pentamannoside mannosyltransferase: weak evidence

Targets with no stated sign (101):
- Rv0323c, hypothetical protein: weak evidence
- Rv1204c, hypothetical protein: weak evidence
- Rv3236c, integral membrane transport protein: weak evidence
- ald, L-alanine dehydrogenase: weak evidence
- Rv2294, cystathionine beta-lyase: weak evidence
- prpR, transcriptional regulator: weak evidence
- lsr2, iron-regulated H-NS-like protein: weak evidence
- Rv0147, aldehyde dehydrogenase: weak evidence
- Rv0145, S-adenosylmethionine-dependent methyltransferase: weak evidence
- Rv1019, transcriptional regulator: weak evidence
- mftB, mycofactocin system protein MftB: weak evidence
- ppe36, PPE family protein PPE36: weak evidence
- Rv1645c, hypothetical protein: weak evidence
- nrdF1, ribonucleoside-diphosphate reductase subunit beta NrdF1: weak evidence
- Rv1936, monooxygenase: weak evidence
- Rv2023A, pseudo: weak evidence
- fadD13, long chain-fatty-acid--CoA ligase FadD13: weak evidence
- Rv3238c, integral membrane protein: weak evidence
- Rv3277, transmembrane protein: weak evidence
- hbhA, heparin binding hemagglutinin HbhA: weak evidence
- Rv2633c, hypothetical protein: weak evidence
- ppe23, PPE family protein PPE23: weak evidence
- celA2a: weak evidence
- Rv1435c, hypothetical protein: weak evidence
- Rv1847, esterase: weak evidence
- Rv1873, hypothetical protein: weak evidence
- Rv0324, transcriptional regulator: weak evidence
- Rv3142c, hypothetical protein: weak evidence
- Rv0258c, hypothetical protein: weak evidence
- Rv1075c, hypothetical protein: weak evidence
- Rv0328, transcriptional regulator: weak evidence
- kstR, HTH-type transcriptional regulator KstR: weak evidence
- Rv3770c, leucine-rich protein: weak evidence
- metK, S-adenosylmethionine synthetase: weak evidence
- mmr, multidrug resistance protein Mmr: weak evidence
- mymT, metallothionein: weak evidence
- Rv3645, transmembrane protein: weak evidence
- mshB, 1D-myo-inositol 2-acetamido-2-deoxy-alpha-D-glucopyranoside deacetylase: weak evidence
- Rv3890c, ESAT-6 like protein EsxC: weak evidence
- Rv2081c, transmembrane protein: weak evidence
- Rv1954A: weak evidence
- Rv1742, hypothetical protein: weak evidence
- fadE34, acyl-CoA dehydrogenase FadE34: weak evidence
- eccD5, ESX-5 type VII secretion system protein EccD: weak evidence
- Rv3143, response regulator: weak evidence
- rpsT, 30S ribosomal protein S20: weak evidence
- lldD, L-lactate dehydrogenase: weak evidence
- moaX, MoaD-MoaE fusion protein MoaX: weak evidence
- mutT3, 8-oxo-dGTP diphosphatase: weak evidence
- Rv3525c, siderophore-binding protein: weak evidence
- sppA, protease IV SppA: weak evidence
- log, hypothetical protein: weak evidence
- trcR, two component transcriptional regulator TrcR: weak evidence
- garA, glycogen accumulation regulator GarA: weak evidence
- ppe61, PPE family protein PPE61: weak evidence
- tuf, elongation factor Tu: weak evidence
- Rv1115, hypothetical protein: weak evidence
- Rv2016, hypothetical protein: weak evidence
- Rv1116, hypothetical protein: weak evidence
- Rv2293c, hypothetical protein: weak evidence
- PE_PGRS22, PE-PGRS family protein PE_PGRS22: weak evidence
- fbpB, diacylglycerol acyltransferase/mycolyltransferase Ag85B: weak evidence
- Rv1087A: weak evidence
- Rv2700, alanine-rich protein: weak evidence
- esxQ, ESAT-6 like protein EsxQ: weak evidence
- Rv1702c, hypothetical protein: weak evidence
- cadI, cadmium inducible protein CadI: weak evidence
- ephB, epoxide hydrolase EphB: weak evidence
- PE7, PE family protein PE7: weak evidence
- dnaB, replicative DNA helicase: weak evidence
- Rv3096, hypothetical protein: weak evidence
- cdsA, phosphatidate cytidylyltransferase: weak evidence
- prcB, proteasome subunit beta: weak evidence
- PE_PGRS24, PE-PGRS family protein PE_PGRS24: weak evidence
- cinA, protein CinA: weak evidence
- vapC51, hypothetical protein: weak evidence
- fabD, malonyl CoA-acyl carrier protein transacylase: weak evidence
- Rv3230c, stearoyl-CoA 9-desaturase electron transfer partner: weak evidence
- ppe66, PPE family protein PPE66: weak evidence
- mesT, epoxide hydrolase MesT: weak evidence
- Rv0791c, hypothetical protein: weak evidence
- Rv0364, transmembrane protein: weak evidence
- blaI, transcriptional repressor BlaI: weak evidence
- PE_PGRS54, PE-PGRS family protein PE_PGRS54: weak evidence
- tig, trigger factor: weak evidence
- moaR1, transcriptional regulator MoaR: weak evidence
- umaA, mycolic acid synthase UmaA: weak evidence
- PE_PGRS38, PE-PGRS family protein PE_PGRS38: weak evidence
- whiB6, transcriptional regulator WhiB6: weak evidence
- whiB1, transcriptional regulator WhiB1: weak evidence
- Rv3179, hypothetical protein: weak evidence
- mazE1, antitoxin MazE1: weak evidence
- rplO, 50S ribosomal protein L15: weak evidence
- Rv3177, peroxidase: weak evidence
- Rv0426c, transmembrane protein: weak evidence
- Rv1044, hypothetical protein: weak evidence
- Rv1158c, hypothetical protein: weak evidence
- PPE56, PPE family protein PPE56: weak evidence
- clpP2, ATP-dependent CLP protease proteolytic subunit 2: weak evidence
- vapC14, ribonuclease VapC14: weak evidence
- Rv0097, oxidoreductase: weak evidence
